Automatic matches of the figure's words to Homo sapiens gene names (unchecked): JAK1, TYK2, STAT2, IRF9

Caption: Proposed model for regulation of HCV replication mediated by the Ras/Raf/MEK pathway. HCV infection can activate the Ras/Raf/MEK pathway. On the other hand, activation of the Ras/Raf/MEK pathway can inhibit the JAK-STAT pathway and attenuate the expression of ISGs, such as the OAS and PKR genes, resulting in the derepression of HCV replication. This demonstrates a possible mechanism of evasion of the host antiviral system by HCV and provides a reasonable explanation for the low response to IFN therapy in HCV-infected patients. Upon HCV infection, the Ras/Raf/MEK pathway is activated and causes downregulation of IFNAR expression, reduces the phosphorylation status of STAT1 and STAT2, and lowers the expression of ISGs such as the OAS and PKR genes. All of these events result in dysfunction of the JAK-STAT pathway. By these mechanisms, HCV creates a suitable in vivo environment for its own replication.
Paper: Activation of the Ras/Raf/MEK Pathway Facilitates Hepatitis C Virus Replication via Attenuation of the Interferon-JAK-STAT Pathway. Qi Zhang, et al. J Virol. 2012 Feb;86(3):1544-1554. PMC3264379, Fig 9
Pathway figure: Proposed model for regulation of HCV replication mediated by the Ras/Raf/MEK pathway
